Curated chemical-gene interactions, Comparative Toxicogenomics Database (part 1 of 2)
Organism: Homo sapiens

The compound results in increased expression of mRNA:
- ABCC4, ATF4, ATF6, ATG7, CCR2, CSF1, CYLD, DNAJB1, DNAJB9, DNAJC1, DNAJC10, DNAJC6, FOSL1, HERPUD1, HSPA5, JUND, MAFF, MAFG, MAFK, MAP1LC3B, MAPKAPK3, MLKL, RALA, RIPK1, SERPINE1, SH3GLB1, SQSTM1 (PMID 32152650)
- BMP6, CXCL8, EREG, IL24, MET, PID1, SLPI (PMID 32816093)
- BBC3, FOS, FOXO3, JUN, PMAIP1 (PMID 27288927)
- DDIT3 (PMID 24136188)

The compound results in decreased expression of mRNA:
- ABCC3, AKR7A3, AOX1, CAT, CYP2B6, CYP3A4, CYP7A1, DNAJC19, DNAJC21, ENC1, EPHX1, FKBP5, FMO1, GPX2, GSTA1, GSTA3, MGST2, NR1H4, NR1I2, NR1I3, PIK3C2B, PIK3C2G, PIK3C3, PIK3R1, RAP1A, SLC10A1, SLCO1B1, SOD2, SULT2A1, UGT2B4 (PMID 32152650)
- MT-ATP8, ATR, MT-CO1, MT-ND5, PCNA (PMID 27288927)
- IL1A, IL1B (PMID 32816093)

The compound results in decreased activity of protein:
- CYP1A1, CYP1B1 (PMID 33814510)
- ABCB11 (PMID 16410371)
- ABCB4 (PMID 28437613)
- KCNH2 (PMID 24052561)

The compound affects the activity of protein:
- CACNA1C, KCNH2, SCN5A (PMID 26821276)

The compound results in increased activity of protein:
- CASP3, CASP7 (PMID 22700542)
- CASP9 (PMID 27288927)

The compound results in increased expression of protein:
- ATF4, DDIT3 (PMID 27613715)

The compound binds to protein:
- HTR1A (PMID 7855217)
- HTR2C (PMID 18083778)

The compound results in increased expression of protein modified form:
- EIF2A (PMID 27613715)

The compound results in increased splicing of mRNA:
- XBP1 (PMID 27613715)

Interactions in context:
- the compound inhibits the reaction [ABCB11 protein results in increased transport of Taurocholic Acid] (PMID 24014644)
- [Glycochenodeoxycholic Acid co-treated with Deoxycholic Acid co-treated with Chenodeoxycholic Acid co-treated with Glycodeoxycholic Acid co-treated with Glycocholic Acid co-treated with the compound] results in increased expression of ABCB4 mRNA (PMID 33819548)
- [the compound co-treated with Glycochenodeoxycholic Acid co-treated with Deoxycholic Acid co-treated with Chenodeoxycholic Acid co-treated with Glycodeoxycholic Acid co-treated with Glycocholic Acid] results in decreased expression of ABCC3 mRNA (PMID 32152650)
- [the compound co-treated with Glycochenodeoxycholic Acid co-treated with Deoxycholic Acid co-treated with Chenodeoxycholic Acid co-treated with Glycodeoxycholic Acid co-treated with Glycocholic Acid] results in increased expression of ABCC4 mRNA (PMID 32152650)
- [Glycochenodeoxycholic Acid co-treated with Deoxycholic Acid co-treated with Chenodeoxycholic Acid co-treated with Glycodeoxycholic Acid co-treated with Glycocholic Acid co-treated with the compound] results in increased expression of ABCG2 mRNA (PMID 33819548)
- [Glycochenodeoxycholic Acid co-treated with Deoxycholic Acid co-treated with Chenodeoxycholic Acid co-treated with Glycodeoxycholic Acid co-treated with Glycocholic Acid co-treated with the compound] results in decreased expression of ABCG5 mRNA (PMID 33819548)
- [Glycochenodeoxycholic Acid co-treated with Deoxycholic Acid co-treated with Chenodeoxycholic Acid co-treated with Glycodeoxycholic Acid co-treated with Glycocholic Acid co-treated with the compound] results in decreased expression of ABCG8 mRNA (PMID 33819548)
- [Glycochenodeoxycholic Acid co-treated with Deoxycholic Acid co-treated with Chenodeoxycholic Acid co-treated with Glycodeoxycholic Acid co-treated with Glycocholic Acid co-treated with the compound] results in decreased expression of ACSL1 mRNA (PMID 33819548)
- [Glycochenodeoxycholic Acid co-treated with Deoxycholic Acid co-treated with Chenodeoxycholic Acid co-treated with Glycodeoxycholic Acid co-treated with Glycocholic Acid co-treated with the compound] results in increased expression of ADGRG1 mRNA (PMID 33819548)
- [Glycochenodeoxycholic Acid co-treated with Deoxycholic Acid co-treated with Chenodeoxycholic Acid co-treated with Glycodeoxycholic Acid co-treated with Glycocholic Acid co-treated with the compound] results in decreased expression of ADH1C mRNA (PMID 33819548)
- [Glycochenodeoxycholic Acid co-treated with Deoxycholic Acid co-treated with Chenodeoxycholic Acid co-treated with Glycodeoxycholic Acid co-treated with Glycocholic Acid co-treated with the compound] results in decreased expression of ADH4 mRNA (PMID 33819548)
- [Glycochenodeoxycholic Acid co-treated with Deoxycholic Acid co-treated with Chenodeoxycholic Acid co-treated with Glycodeoxycholic Acid co-treated with Glycocholic Acid co-treated with the compound] results in decreased expression of ADH6 mRNA (PMID 33819548)
- [Glycochenodeoxycholic Acid co-treated with Deoxycholic Acid co-treated with Chenodeoxycholic Acid co-treated with Glycodeoxycholic Acid co-treated with Glycocholic Acid co-treated with the compound] results in decreased expression of AKR1C4 mRNA (PMID 33819548)
- [Glycochenodeoxycholic Acid co-treated with Deoxycholic Acid co-treated with Chenodeoxycholic Acid co-treated with Glycodeoxycholic Acid co-treated with Glycocholic Acid co-treated with the compound] results in decreased expression of AKR1D1 mRNA (PMID 33819548)
- [the compound co-treated with Glycochenodeoxycholic Acid co-treated with Deoxycholic Acid co-treated with Chenodeoxycholic Acid co-treated with Glycodeoxycholic Acid co-treated with Glycocholic Acid] results in decreased expression of AKR7A3 mRNA (PMID 32152650)
- [Glycochenodeoxycholic Acid co-treated with Deoxycholic Acid co-treated with Chenodeoxycholic Acid co-treated with Glycodeoxycholic Acid co-treated with Glycocholic Acid co-treated with the compound] results in decreased expression of ALB mRNA (PMID 33819548)
- [Glycochenodeoxycholic Acid co-treated with Deoxycholic Acid co-treated with Chenodeoxycholic Acid co-treated with Glycodeoxycholic Acid co-treated with Glycocholic Acid co-treated with the compound] results in decreased expression of ALPP mRNA (PMID 33819548)
- [Glycochenodeoxycholic Acid co-treated with Deoxycholic Acid co-treated with Chenodeoxycholic Acid co-treated with Glycodeoxycholic Acid co-treated with Glycocholic Acid co-treated with the compound] results in increased expression of AMPD3 mRNA (PMID 33819548)
- [the compound co-treated with Glycochenodeoxycholic Acid co-treated with Deoxycholic Acid co-treated with Chenodeoxycholic Acid co-treated with Glycodeoxycholic Acid co-treated with Glycocholic Acid] results in decreased expression of AOX1 mRNA (PMID 32152650)
- [Glycochenodeoxycholic Acid co-treated with Deoxycholic Acid co-treated with Chenodeoxycholic Acid co-treated with Glycodeoxycholic Acid co-treated with Glycocholic Acid co-treated with the compound] results in decreased expression of APOA1 mRNA (PMID 33819548)
- 2-(2-chloro-4-iodophenylamino)-N-cyclopropylmethoxy-3,4-difluorobenzamide inhibits the reaction [the compound results in increased expression of ATF4 protein] (PMID 27613715)
- [the compound co-treated with Glycochenodeoxycholic Acid co-treated with Deoxycholic Acid co-treated with Chenodeoxycholic Acid co-treated with Glycodeoxycholic Acid co-treated with Glycocholic Acid] results in increased expression of ATF4 mRNA (PMID 32152650)
- [the compound co-treated with Glycochenodeoxycholic Acid co-treated with Deoxycholic Acid co-treated with Chenodeoxycholic Acid co-treated with Glycodeoxycholic Acid co-treated with Glycocholic Acid] results in increased expression of ATF6 mRNA (PMID 32152650)
- [the compound co-treated with Glycochenodeoxycholic Acid co-treated with Deoxycholic Acid co-treated with Chenodeoxycholic Acid co-treated with Glycodeoxycholic Acid co-treated with Glycocholic Acid] results in increased expression of ATG7 mRNA (PMID 32152650)
- [Glycochenodeoxycholic Acid co-treated with Deoxycholic Acid co-treated with Chenodeoxycholic Acid co-treated with Glycodeoxycholic Acid co-treated with Glycocholic Acid co-treated with the compound] results in decreased expression of BAAT mRNA (PMID 33819548)
- [Glycochenodeoxycholic Acid co-treated with Deoxycholic Acid co-treated with Chenodeoxycholic Acid co-treated with Glycodeoxycholic Acid co-treated with Glycocholic Acid co-treated with the compound] results in increased expression of BCL2L1 mRNA (PMID 33819548)
- [Glycochenodeoxycholic Acid co-treated with Deoxycholic Acid co-treated with Chenodeoxycholic Acid co-treated with Glycodeoxycholic Acid co-treated with Glycocholic Acid co-treated with the compound] results in decreased expression of CACNA2D1 mRNA (PMID 33819548)
- Palmitic Acid promotes the reaction [the compound results in increased activity of CASP3 protein] (PMID 22700542)
- Palmitic Acid promotes the reaction [the compound results in increased activity of CASP7 protein] (PMID 22700542)
- [the compound co-treated with Glycochenodeoxycholic Acid co-treated with Deoxycholic Acid co-treated with Chenodeoxycholic Acid co-treated with Glycodeoxycholic Acid co-treated with Glycocholic Acid] results in decreased expression of CAT mRNA (PMID 32152650)
- [the compound co-treated with Glycochenodeoxycholic Acid co-treated with Deoxycholic Acid co-treated with Chenodeoxycholic Acid co-treated with Glycodeoxycholic Acid co-treated with Glycocholic Acid] results in decreased expression of CBR1 mRNA (PMID 32152650)
- [the compound co-treated with Glycochenodeoxycholic Acid co-treated with Deoxycholic Acid co-treated with Chenodeoxycholic Acid co-treated with Glycodeoxycholic Acid co-treated with Glycocholic Acid] results in increased expression of CCR2 mRNA (PMID 32152650)
- [Glycochenodeoxycholic Acid co-treated with Deoxycholic Acid co-treated with Chenodeoxycholic Acid co-treated with Glycodeoxycholic Acid co-treated with Glycocholic Acid co-treated with the compound] results in decreased expression of CHI3L1 mRNA (PMID 33819548)
- [the compound co-treated with Glycochenodeoxycholic Acid co-treated with Deoxycholic Acid co-treated with Chenodeoxycholic Acid co-treated with Glycodeoxycholic Acid co-treated with Glycocholic Acid] results in increased expression of CSF1 mRNA (PMID 32152650)
- [Glycochenodeoxycholic Acid co-treated with Deoxycholic Acid co-treated with Chenodeoxycholic Acid co-treated with Glycodeoxycholic Acid co-treated with Glycocholic Acid co-treated with the compound] results in increased expression of CTTN mRNA (PMID 33819548)
- [the compound co-treated with Glycochenodeoxycholic Acid co-treated with Deoxycholic Acid co-treated with Chenodeoxycholic Acid co-treated with Glycodeoxycholic Acid co-treated with Glycocholic Acid] results in increased expression of CYLD mRNA (PMID 32152650)
- [Glycochenodeoxycholic Acid co-treated with Deoxycholic Acid co-treated with Chenodeoxycholic Acid co-treated with Glycodeoxycholic Acid co-treated with Glycocholic Acid co-treated with the compound] results in decreased expression of CYP1A2 mRNA (PMID 33819548)
- [Glycochenodeoxycholic Acid co-treated with Deoxycholic Acid co-treated with Chenodeoxycholic Acid co-treated with Glycodeoxycholic Acid co-treated with Glycocholic Acid co-treated with the compound] results in decreased expression of CYP27A1 mRNA (PMID 33819548)
- [Glycochenodeoxycholic Acid co-treated with Deoxycholic Acid co-treated with Chenodeoxycholic Acid co-treated with Glycodeoxycholic Acid co-treated with Glycocholic Acid co-treated with the compound] results in decreased expression of CYP2A6 mRNA (PMID 33819548)
- [the compound co-treated with Glycochenodeoxycholic Acid co-treated with Deoxycholic Acid co-treated with Chenodeoxycholic Acid co-treated with Glycodeoxycholic Acid co-treated with Glycocholic Acid] results in decreased expression of CYP2B6 mRNA (PMID 32152650)
- [Glycochenodeoxycholic Acid co-treated with Deoxycholic Acid co-treated with Chenodeoxycholic Acid co-treated with Glycodeoxycholic Acid co-treated with Glycocholic Acid co-treated with the compound] results in decreased expression of CYP2C18 mRNA (PMID 33819548)
- [Glycochenodeoxycholic Acid co-treated with Deoxycholic Acid co-treated with Chenodeoxycholic Acid co-treated with Glycodeoxycholic Acid co-treated with Glycocholic Acid co-treated with the compound] results in decreased expression of CYP2C19 mRNA (PMID 33819548)
- [Glycochenodeoxycholic Acid co-treated with Deoxycholic Acid co-treated with Chenodeoxycholic Acid co-treated with Glycodeoxycholic Acid co-treated with Glycocholic Acid co-treated with the compound] results in decreased expression of CYP2C9 mRNA (PMID 33819548)
- CYP3A4 protein results in increased hydroxylation of the compound (PMID 27485346)
- [CYP3A4 protein results in increased hydroxylation of the compound] which results in increased abundance of hydroxynefazodone (PMID 27485346)
- CYP3A4 protein results in increased susceptibility to the compound (PMID 21540358)
- Ketoconazole inhibits the reaction [CYP3A4 protein results in increased hydroxylation of the compound] (PMID 27485346)
- [the compound co-treated with Glycochenodeoxycholic Acid co-treated with Deoxycholic Acid co-treated with Chenodeoxycholic Acid co-treated with Glycodeoxycholic Acid co-treated with Glycocholic Acid] results in decreased expression of CYP3A4 mRNA (PMID 32152650)
- the compound inhibits the reaction [CYP3A4 protein results in increased oxidation of and results in increased activity of Haloperidol] (PMID 12584149)
- the compound inhibits the reaction [CYP3A5 protein results in increased oxidation of and results in increased activity of Haloperidol] (PMID 12584149)
- [the compound co-treated with Glycochenodeoxycholic Acid co-treated with Deoxycholic Acid co-treated with Chenodeoxycholic Acid co-treated with Glycodeoxycholic Acid co-treated with Glycocholic Acid] results in decreased expression of CYP7A1 mRNA (PMID 32152650)
- [Glycochenodeoxycholic Acid co-treated with Deoxycholic Acid co-treated with Chenodeoxycholic Acid co-treated with Glycodeoxycholic Acid co-treated with Glycocholic Acid co-treated with the compound] results in decreased expression of CYP7B1 mRNA (PMID 33819548)
- [Glycochenodeoxycholic Acid co-treated with Deoxycholic Acid co-treated with Chenodeoxycholic Acid co-treated with Glycodeoxycholic Acid co-treated with Glycocholic Acid co-treated with the compound] results in decreased expression of CYP8B1 mRNA (PMID 33819548)
- 2-(2-chloro-4-iodophenylamino)-N-cyclopropylmethoxy-3,4-difluorobenzamide inhibits the reaction [the compound results in increased expression of DDIT3 protein] (PMID 27613715)
- 4-phenylbutyric acid inhibits the reaction [the compound results in increased expression of DDIT3 protein] (PMID 27613715)
- [the compound co-treated with Glycochenodeoxycholic Acid co-treated with Deoxycholic Acid co-treated with Chenodeoxycholic Acid co-treated with Glycodeoxycholic Acid co-treated with Glycocholic Acid] results in increased expression of DDIT3 mRNA (PMID 32152650)
- [the compound co-treated with Glycochenodeoxycholic Acid co-treated with Deoxycholic Acid co-treated with Chenodeoxycholic Acid co-treated with Glycodeoxycholic Acid co-treated with Glycocholic Acid] results in increased expression of DNAJB1 mRNA (PMID 32152650)
- [the compound co-treated with Glycochenodeoxycholic Acid co-treated with Deoxycholic Acid co-treated with Chenodeoxycholic Acid co-treated with Glycodeoxycholic Acid co-treated with Glycocholic Acid] results in increased expression of DNAJB11 mRNA (PMID 32152650)
- [Glycochenodeoxycholic Acid co-treated with Deoxycholic Acid co-treated with Chenodeoxycholic Acid co-treated with Glycodeoxycholic Acid co-treated with Glycocholic Acid co-treated with the compound] results in increased expression of DNAJB9 mRNA (PMID 33819548)
- [the compound co-treated with Glycochenodeoxycholic Acid co-treated with Deoxycholic Acid co-treated with Chenodeoxycholic Acid co-treated with Glycodeoxycholic Acid co-treated with Glycocholic Acid] results in increased expression of DNAJB9 mRNA (PMID 32152650)
- [the compound co-treated with Glycochenodeoxycholic Acid co-treated with Deoxycholic Acid co-treated with Chenodeoxycholic Acid co-treated with Glycodeoxycholic Acid co-treated with Glycocholic Acid] results in increased expression of DNAJC1 mRNA (PMID 32152650)
- [the compound co-treated with Glycochenodeoxycholic Acid co-treated with Deoxycholic Acid co-treated with Chenodeoxycholic Acid co-treated with Glycodeoxycholic Acid co-treated with Glycocholic Acid] results in increased expression of DNAJC10 mRNA (PMID 32152650)
- [Glycochenodeoxycholic Acid co-treated with Deoxycholic Acid co-treated with Chenodeoxycholic Acid co-treated with Glycodeoxycholic Acid co-treated with Glycocholic Acid co-treated with the compound] results in increased expression of DNAJC12 mRNA (PMID 33819548)
- [the compound co-treated with Glycochenodeoxycholic Acid co-treated with Deoxycholic Acid co-treated with Chenodeoxycholic Acid co-treated with Glycodeoxycholic Acid co-treated with Glycocholic Acid] results in increased expression of DNAJC18 mRNA (PMID 32152650)
- [the compound co-treated with Glycochenodeoxycholic Acid co-treated with Deoxycholic Acid co-treated with Chenodeoxycholic Acid co-treated with Glycodeoxycholic Acid co-treated with Glycocholic Acid] results in decreased expression of DNAJC19 mRNA (PMID 32152650)
- [the compound co-treated with Glycochenodeoxycholic Acid co-treated with Deoxycholic Acid co-treated with Chenodeoxycholic Acid co-treated with Glycodeoxycholic Acid co-treated with Glycocholic Acid] results in decreased expression of DNAJC21 mRNA (PMID 32152650)
- [the compound co-treated with Glycochenodeoxycholic Acid co-treated with Deoxycholic Acid co-treated with Chenodeoxycholic Acid co-treated with Glycodeoxycholic Acid co-treated with Glycocholic Acid] results in increased expression of DNAJC3 mRNA (PMID 32152650)
- [the compound co-treated with Glycochenodeoxycholic Acid co-treated with Deoxycholic Acid co-treated with Chenodeoxycholic Acid co-treated with Glycodeoxycholic Acid co-treated with Glycocholic Acid] results in increased expression of DNAJC6 mRNA (PMID 32152650)
- 2-(2-chloro-4-iodophenylamino)-N-cyclopropylmethoxy-3,4-difluorobenzamide inhibits the reaction [the compound results in increased expression of EIF2A protein modified form] (PMID 27613715)
- [the compound co-treated with Glycochenodeoxycholic Acid co-treated with Deoxycholic Acid co-treated with Chenodeoxycholic Acid co-treated with Glycodeoxycholic Acid co-treated with Glycocholic Acid] results in decreased expression of ENC1 mRNA (PMID 32152650)
- [the compound co-treated with Glycochenodeoxycholic Acid co-treated with Deoxycholic Acid co-treated with Chenodeoxycholic Acid co-treated with Glycodeoxycholic Acid co-treated with Glycocholic Acid] results in decreased expression of EPHX1 mRNA (PMID 32152650)
- [the compound co-treated with Glycochenodeoxycholic Acid co-treated with Deoxycholic Acid co-treated with Chenodeoxycholic Acid co-treated with Glycodeoxycholic Acid co-treated with Glycocholic Acid] results in decreased expression of FKBP5 mRNA (PMID 32152650)
- [the compound co-treated with Glycochenodeoxycholic Acid co-treated with Deoxycholic Acid co-treated with Chenodeoxycholic Acid co-treated with Glycodeoxycholic Acid co-treated with Glycocholic Acid] results in decreased expression of FMO1 mRNA (PMID 32152650)
- [the compound co-treated with Glycochenodeoxycholic Acid co-treated with Deoxycholic Acid co-treated with Chenodeoxycholic Acid co-treated with Glycodeoxycholic Acid co-treated with Glycocholic Acid] results in increased expression of FOSL1 mRNA (PMID 32152650)
- [Glycochenodeoxycholic Acid co-treated with Deoxycholic Acid co-treated with Chenodeoxycholic Acid co-treated with Glycodeoxycholic Acid co-treated with Glycocholic Acid co-treated with the compound] results in increased expression of GGT1 mRNA (PMID 33819548)
- [Glycochenodeoxycholic Acid co-treated with Deoxycholic Acid co-treated with Chenodeoxycholic Acid co-treated with Glycodeoxycholic Acid co-treated with Glycocholic Acid co-treated with the compound] results in decreased expression of GJB1 mRNA (PMID 33819548)
- [Glycochenodeoxycholic Acid co-treated with Deoxycholic Acid co-treated with Chenodeoxycholic Acid co-treated with Glycodeoxycholic Acid co-treated with Glycocholic Acid co-treated with the compound] results in decreased expression of GJB2 mRNA (PMID 33819548)
- [Glycochenodeoxycholic Acid co-treated with Deoxycholic Acid co-treated with Chenodeoxycholic Acid co-treated with Glycodeoxycholic Acid co-treated with Glycocholic Acid co-treated with the compound] results in increased expression of GK mRNA (PMID 33819548)
- [Glycochenodeoxycholic Acid co-treated with Deoxycholic Acid co-treated with Chenodeoxycholic Acid co-treated with Glycodeoxycholic Acid co-treated with Glycocholic Acid co-treated with the compound] results in increased expression of GPRC5B mRNA (PMID 33819548)
- [Glycochenodeoxycholic Acid co-treated with Deoxycholic Acid co-treated with Chenodeoxycholic Acid co-treated with Glycodeoxycholic Acid co-treated with Glycocholic Acid co-treated with the compound] results in decreased expression of GPX2 mRNA (PMID 33819548)
- [the compound co-treated with Glycochenodeoxycholic Acid co-treated with Deoxycholic Acid co-treated with Chenodeoxycholic Acid co-treated with Glycodeoxycholic Acid co-treated with Glycocholic Acid] results in decreased expression of GPX2 mRNA (PMID 32152650)
- [the compound co-treated with Glycochenodeoxycholic Acid co-treated with Deoxycholic Acid co-treated with Chenodeoxycholic Acid co-treated with Glycodeoxycholic Acid co-treated with Glycocholic Acid] results in decreased expression of GSTA1 mRNA (PMID 32152650)
- [the compound co-treated with Glycochenodeoxycholic Acid co-treated with Deoxycholic Acid co-treated with Chenodeoxycholic Acid co-treated with Glycodeoxycholic Acid co-treated with Glycocholic Acid] results in decreased expression of GSTA3 mRNA (PMID 32152650)
- [the compound co-treated with Glycochenodeoxycholic Acid co-treated with Deoxycholic Acid co-treated with Chenodeoxycholic Acid co-treated with Glycodeoxycholic Acid co-treated with Glycocholic Acid] results in decreased expression of GSTM1 mRNA (PMID 32152650)
- [the compound co-treated with Glycochenodeoxycholic Acid co-treated with Deoxycholic Acid co-treated with Chenodeoxycholic Acid co-treated with Glycodeoxycholic Acid co-treated with Glycocholic Acid] results in decreased expression of GSTM2 mRNA (PMID 32152650)
- [the compound co-treated with Glycochenodeoxycholic Acid co-treated with Deoxycholic Acid co-treated with Chenodeoxycholic Acid co-treated with Glycodeoxycholic Acid co-treated with Glycocholic Acid] results in decreased expression of GSTM4 mRNA (PMID 32152650)
- [the compound co-treated with Glycochenodeoxycholic Acid co-treated with Deoxycholic Acid co-treated with Chenodeoxycholic Acid co-treated with Glycodeoxycholic Acid co-treated with Glycocholic Acid] results in increased expression of HERPUD1 mRNA (PMID 32152650)
- [Glycochenodeoxycholic Acid co-treated with Deoxycholic Acid co-treated with Chenodeoxycholic Acid co-treated with Glycodeoxycholic Acid co-treated with Glycocholic Acid co-treated with the compound] results in decreased expression of HGF mRNA (PMID 33819548)
- [Glycochenodeoxycholic Acid co-treated with Deoxycholic Acid co-treated with Chenodeoxycholic Acid co-treated with Glycodeoxycholic Acid co-treated with Glycocholic Acid co-treated with the compound] results in decreased expression of HPX mRNA (PMID 33819548)
- [the compound co-treated with Glycochenodeoxycholic Acid co-treated with Deoxycholic Acid co-treated with Chenodeoxycholic Acid co-treated with Glycodeoxycholic Acid co-treated with Glycocholic Acid] results in increased expression of HSPA5 mRNA (PMID 32152650)
- [Glycochenodeoxycholic Acid co-treated with Deoxycholic Acid co-treated with Chenodeoxycholic Acid co-treated with Glycodeoxycholic Acid co-treated with Glycocholic Acid co-treated with the compound] results in increased expression of IER3 mRNA (PMID 33819548)
- [Glycochenodeoxycholic Acid co-treated with Deoxycholic Acid co-treated with Chenodeoxycholic Acid co-treated with Glycodeoxycholic Acid co-treated with Glycocholic Acid co-treated with the compound] results in increased expression of IFI16 mRNA (PMID 33819548)
- [Glycochenodeoxycholic Acid co-treated with Deoxycholic Acid co-treated with Chenodeoxycholic Acid co-treated with Glycodeoxycholic Acid co-treated with Glycocholic Acid co-treated with the compound] results in increased expression of IFI27 mRNA (PMID 33819548)

Compound: nefazodone (MeSH C051752)
